Inhibitory effects of resveratrol and curcumin on IL-1Beta-induced NFKB activation and apoptosis in primary human chondrocytes in vitro
Synergistic chondroprotective effects of curcumin and resveratrol in human articular chondrocytes: inhibition of IL-1β-induced NF-κB-mediated inflammation and apoptosis. Constanze Csaki, et al. Arthritis Res Ther. 2009;11(6):R165-R165. PMC3003513, F12

Inhibitory effects of resveratrol and curcumin on IL-1β-induced NF-κB activation and apoptosis in primary human chondrocytes in vitro. IL-1β stimulates the IL-1β receptor, intiating an intracellular signal transduction cascade, which activates the cytoplasmic IκBα kinases (IKK)-α, IKK-β, and IKK-γ. These kinases phosphoryle inactive IκBα. Phosphorylated IκBα is then ubiquitinated and degraded by the proteasome and active NF-κB is released. NF-κB translocates to the nucleus, where it activates proinflammatory and pro-apoptotic gene production. In chondrocytes, resveratrol and curcumin both inhibit the NF-κB signal transduction pathway but in different ways: resveratrol inhibits ubiquitination of phosphorylated IκBα, and blocks translocation of the activated NF-κB to the nucleus. In a similar fashion to resveratrol, curcumin also inhibits translocation of the activated NF-κB to the nucleus. However in contrast to resveratrol, curcumin does not have a degradation inhibiting effect on phosphorylated IκBα. Instead, curcumin inhibits IL-1β signalling at an earlier point by inhibition of IKK-α, IKK-β, and IKK-γ.

Automatic matches of the figure's words to Homo sapiens gene names (unchecked): IKBKE, CHUK, IL1B, IKBKG
